References for The α-KTx15 scorpion toxin (α-KTx15) Family (TC 8.B.8)
============================================================

Abbas, N., M. Belghazi, Y. Abdel-Mottaleb, J. Tytgat, P.E. Bougis, and M.F. Martin-Eauclaire. (2008). A new Kaliotoxin selective towards Kv1.3 and Kv1.2 but not Kv1.1 channels expressed in oocytes. Biochem. Biophys. Res. Commun. 376: 525-530.
Huys, I., C.Q. Xu, C.Z. Wang, H. Vacher, M.F. Martin-Eauclaire, C.W. Chi, and J. Tytgat. (2004). BmTx3, a scorpion toxin with two putative functional faces separately active on A-type K+ and HERG currents. Biochem. J. 378: 745-752.
Luna-RamÃrez, K., A. Bartok, R. Restano-Cassulini, V. Quintero-Hernández, F.I. Coronas, J. Christensen, C.E. Wright, G. Panyi, and L.D. Possani. (2014). Structure, molecular modeling, and function of the novel potassium channel blocker urotoxin isolated from the venom of the Australian scorpion Urodacus yaschenkoi. Mol Pharmacol 86: 28-41.
Place, A.R., J. Ramos-Franco, A.L. Waters, J. Peng, and M.T. Hamann. (2024). Sterolysin from a 1950s culture of Karlodinium veneficum (aka Gymnodinium veneficum Ballantine) forms lethal sterol dependent membrane pores. Sci Rep 14: 17998.
Prochnicka-Chalufour, A., G. Corzo, H. Satake, M.F. Martin-Eauclaire, A.R. Murgia, G. Prestipino, G. D'Suze, L.D. Possani, and M. Delepierre. (2006). Solution structure of discrepin, a new K+ -channel blocking peptide from the α- KTx15 subfamily. Biochemistry. 45: 1795-1804.
Romeo, S., G. Corzo, A. Vasile, H. Satake, G. Prestipino, and L.D. Possani. (2008). A positive charge at the N-terminal segment of Discrepin increases the blocking effect of K+ channels responsible for the I(A) currents in cerebellum granular cells. Biochim. Biophys. Acta. 1780: 750-755.